Proposed model for IL-2–mediated reversal of T-cell tolerance through modulating Sirt1 expression
Analysis of sirtuin 1 expression reveals a molecular explanation of IL-2–mediated reversal of T-cell tolerance. Beixue Gao, et al. Proc Natl Acad Sci U S A. 2012 Jan 17;109(3):899-904. PMC3271862, F6

A proposed model for IL-2–mediated reversal of T-cell tolerance through modulating Sirt1 expression. (A) Schematic representation of the transcriptional regulation of sirt1 during T-cell anergy induction. TCR signaling activates NFAT through calcium/calmodulin/calcineurin pathway to induce egr2/3 expression. EGR2 and EGR3 bind to FoxO3a at sirt1 promoter to synergistically induce sirt1 gene transcription for inducing and maintaining T-cell tolerance. (B) Schematic representation of IL-2–mediated reversal of T-cell anergy. When anergic T cells receive IL-2 (may be also CD28), its binding to IL-2R activates PI3K/AKT. The activated AKT phosphorylates FoxO3a leading to sequestering FoxO3a to cytoplasm. Therefore, sirt1 gene expression is inhibited leading to breakdown of T-cell tolerance.
